Modeling the effects of treating diabetic wounds with engineered skin substitutes (CellML model, repository biosimulations/biosimulations-physiome)

Publication: PMID 17650100

This CellML version of the model runs in PCEnv to recreate the results in the published paper. The model has also been checked in COR and the units are consistent. This particular version of the model represents wound healing in a healthy individual.
ABSTRACT: In this paper, a novel mathematical model of wound healing in both normal and diabetic cases is presented, focusing upon the effects of adding two currently available commercial engineered skin substitute therapies to the wound (Apligraf) and Dermagraft). Our work extends a previously developed model, which considers inflammatory and repair macrophage dynamics in normal and diabetic wound healing. Here, we extend the model to include equations for platelet-derived growth factor concentration, fibroblast density, collagen density, and hyaluronan concentration. This enables us to examine the variation of these components in both normal and diabetic wound healing cases, and to model the treatment protocols of these therapies. Within the context of our model, we find that the key component to successful healing in diabetic wounds is hyaluronan and that the therapies work by increasing the amount of hyaluronan available in the wound environment. The time-to-healing results correlate with those observed in clinical trials and the model goes some way to establishing an understanding of why diabetic wounds do not heal, and how these treatments affect the diabetic wound environment to promote wound closure.
The original paper reference is cited below:
Modeling the effects of treating diabetic wounds with engineered skin substitutes, Helen V. Waugh and Jonathan A. Sherratt, 2007, Wound Repair and Regeneration, 15, 556-565. PubMed ID: 17650100

Component phi_I
  values: phi_I = 200 cells per mm3
  d(phi_I)/dtime = alpha * K_T + k1 * k2 * phi_I * (1 - (k3 * (phi_I + phi_R) + k5 * F + k6 * C)) - d1 * phi_I
Component phi_R
  values: phi_R = 200 cells per mm3
  d(phi_R)/dtime = (1 - alpha) * K_T + k1 * k2 * phi_R * (1 - (k3 * (phi_I + phi_R) + k5 * F + k6 * C)) - d1 * phi_R
Component T
  values: T = 6 pg per mm3
  d(T)/dtime = k4 * phi_I + k7 * F - d2 * T
Component P
  values: P = 2 pg per mm3
  d(P)/dtime = k8 * (phi_I + phi_R) + k9 * F - d3 * P
Component F
  values: F = 50 cells per mm3
  d(F)/dtime = M_P + k10 * F * (1 - (k3 * (phi_I + phi_R) + k5 * F + k6 * C)) - d4 * F
Component C
  values: C = 10 microg per mm3
  d(C)/dtime = k11 * F * f_T * g_C - d5 * F * C
Component H
  values: H = 0.01 microg per mm3
  d(H)/dtime = k12 * F - d6 * H
Component K_T
  values: tau1 = -2.47 mm6 cells per pg3 day, tau2 = 21.94 mm3 cells per pg2 day, tau3 = 6.41 cells per pg per day, tau4 = 1.75 cells per mm3 per day
  K_T = tau1 * T^3 + tau2 * T^2 + tau3 * T + tau4
Component M_P
  values: tau1 = 15.333 mm6 cells per pg3 day, tau2 = -167.21 mm3 cells per pg2 day, tau3 = 452.38 cells per pg per day, tau4 = 2.6593 cells per mm3 per day
  M_P = tau1 * P^3 + tau2 * P^2 + tau3 * P + tau4
Component f_T
  values: tau1 = 0.0092 mm9 per pg3, tau2 = -0.1552 mm6 per pg2, tau3 = 0.6279 mm3 per pg, tau4 = 0.2527
  f_T = tau1 * T^3 + tau2 * T^2 + tau3 * T + tau4
Component g_C
  values: tau1 = -4.33e-10 mm9 per microg3, tau2 = 9e-07 mm6 per microg2, tau3 = -0.00055 mm3 per microg, tau4 = 0.13
  g_C = tau1 * C^3 + tau2 * C^2 + tau3 * C + tau4
Component model_parameters
  values: k1 = 0.05, k2 = 0.693 per day, k3 = 0.002 mm3 per cells, k4 = 0.07 pg per cells per day, k5 = 0.0025 mm3 per cells, k6 = 0.0004 mm3 per microg, k7 = 0.004 pg per cells per day, k8 = 0.015 pg per cells per day, k9 = 0.0015 pg per cells per day, k10 = 0.924 per day, k11 = 20 microg per cells per day, k12 = 0.01 microg per cells per day, d1 = 0.2 per day, d2 = 9.1 per day, d3 = 4 per day, d4 = 1 per day, d5 = 1.5e-05 mm3 per cells per day, d6 = 0.7 per day
  alpha = -0.197 * log10(H) + 0.4407